Reaction: Phosphate + 6-Mercaptoguanosine <-> alpha-D-Ribose 1-phosphate + 6-Mercaptoguanine (SABIO-RK)

Homo sapiens: purine-nucleoside phosphorylase (EC 2.4.2.1), PNP (P00491). Source: Human erythrocyte purine nucleoside phosphorylase: molecular weight and physical properties. A Theorell-Chance catalytic mechanism (PMID 114517).
  Phosphate + 6-Mercaptoguanosine => 6-Mercaptoguanine + alpha-D-Ribose 1-phosphate; tissue erythrocyte; rate law Theorell-Chance Bi Bi; pH 7, 25 °C; Km(6-Mercaptoguanosine) 0.000167 M